naphthalene degradation (anaerobic)

Organisms with evidence: delta proteobacterium N47
Source: MetaCyc
The source copy stores no step order; order and directions below are inferred from shared metabolites.

Steps:
1. naphthalene + hydrogencarbonate => 2-naphthoate + H2O (EC 4.1.1.-; RXN-14999)
   enzyme: naphthalene carboxylase [delta proteobacterium N47], encoded by N47_K27500 (E1YIW6) + N47_K27540 (E1YIX0)
2. 2-naphthoate + coenzyme A + ATP => 2-naphthoyl-CoA + diphosphate + AMP (EC 6.2.1.-; RXN-15000)
   enzyme: 2-naphthoate-coA ligase [delta proteobacterium N47], encoded by N47_B20660 (E1YEG1)
3. 2-naphthoyl-CoA + a reduced unknown electron carrier <=> 5,6-dihydro-2-naphthoyl-CoA + an oxidized unknown electron carrier (RXN-15001)
   enzyme: 2-naphthoyl-CoA reductase [delta proteobacterium N47], encoded by N47_G38220 (E1YD54); cofactors: a [4Fe-4S] iron-sulfur cluster, FAD, FMN
4. 5,6-dihydro-2-naphthoyl-CoA + a reduced unknown electron carrier => 5,6,7,8-tetrahydro-2-naphthoyl-CoA + an oxidized unknown electron carrier (RXN-16239)
   enzyme: dihydro-2-naphthoyl-CoA reductase [delta proteobacterium N47], encoded by N47_G38210 (E1YD53)

Genes (5): N47_K27500, N47_K27540, N47_B20660, N47_G38220, N47_G38210

Identifier: PWY-7620
Pathway class: Naphthalene Degradation
Expected taxonomic range: Bacteria
